Receptor: IL22+IL22RA1
Organism: Homo sapiens

Ligands in cell-cell communication lists:
1. IL22 (Interleukin-22): listed by CellPhoneDB (via LIANA), LIANA consensus, OmniPath ligrecextra